apcdd1l (ZFIN:ZDB-GENE-121022-3)
GO-CAM causal activity model. Organism: Danio rerio.

Annotated activities:
- apcdd1l acts causally upstream of or within retina development in camera-type eye [mutant phenotype: PMID 30924555]
- apcdd1l acts causally upstream of or within glial cell development [mutant phenotype: PMID 30924555]